Nanotubes, Carbon (part 6 of 7)
Mus musculus, Comparative Toxicogenomics Database, MeSH D037742

- Nanotubes, Carbon results in increased cellular response to DNA damage stimulus, in Embryo, Mammalian, Fibroblasts, Cells, Cultured (PMID 18756589)
- [Dibutyl Phthalate co-treated with Nanotubes, Carbon] results in decreased cholesterol homeostasis, in Blood, Liver (PMID 38285958)
- [Nanotubes, Carbon co-treated with Ovalbumin] results in increased collagen fibril organization, in Lung (PMID 25807359)
- Nanotubes, Carbon results in increased collagen fibril organization, in Lung (PMID 31978390)
- STAT1 protein affects the reaction [[Nanotubes, Carbon co-treated with Ovalbumin] results in increased collagen fibril organization], in Lung (PMID 25807359)
- Nanotubes, Carbon results in increased cysteine-type endopeptidase activity, in Pulmonary Alveoli, Macrophages (PMID 32976959)
- Nanotubes, Carbon results in increased cysteine-type endopeptidase activity, in Lung (PMID 32976959)
- Nanotubes, Carbon results in increased detection of oxidative stress, in Pulmonary Alveoli, Macrophages (PMID 32976959)
- Nanotubes, Carbon results in increased detection of oxidative stress, in Lung (PMID 32976959)
- Nanotubes, Carbon results in increased DNA hypomethylation, in Lung (PMID 31265265)
- [Nanotubes, Carbon co-treated with Ovalbumin] results in increased eosinophil migration, in Lung (PMID 25807359)
- STAT1 protein affects the reaction [[Ovalbumin co-treated with Nanotubes, Carbon] results in increased eosinophil migration], in Lung (PMID 25807359)
- Carbenoxolone inhibits the reaction [[Nanotubes, Carbon results in decreased establishment of endothelial barrier] which results in increased uptake of Ethidium], in Brain, Microvessels, Endothelial Cells, Cell Line, Transformed (PMID 32413421)
- GJA1 protein modified form inhibits the reaction [[Nanotubes, Carbon results in decreased establishment of endothelial barrier] which results in increased uptake of Ethidium], in Brain, Microvessels, Endothelial Cells, Cell Line, Transformed (PMID 32413421)
- GJA1 protein modified form inhibits the reaction [[Nanotubes, Carbon results in decreased establishment of endothelial barrier] which results in increased uptake of fluorescein isothiocyanate dextran], in Brain, Microvessels, Endothelial Cells, Cell Line, Transformed (PMID 32413421)
- Nanotubes, Carbon results in decreased establishment of endothelial barrier, in Brain, Microvessels, Endothelial Cells, Cell Line, Transformed (PMID 32413421)
- [Nanotubes, Carbon results in decreased establishment of endothelial barrier] which results in increased uptake of Ethidium, in Brain, Microvessels, Endothelial Cells, Cell Line, Transformed (PMID 32413421)
- [Nanotubes, Carbon results in decreased establishment of endothelial barrier] which results in increased uptake of fluorescein isothiocyanate dextran, in Brain, Microvessels, Endothelial Cells, Cell Line, Transformed (PMID 32413421)
- PANX1 protein modified form inhibits the reaction [[Nanotubes, Carbon results in decreased establishment of endothelial barrier] which results in increased uptake of Ethidium], in Brain, Microvessels, Endothelial Cells, Cell Line, Transformed (PMID 32413421)
- PANX1 protein modified form inhibits the reaction [[Nanotubes, Carbon results in decreased establishment of endothelial barrier] which results in increased uptake of fluorescein isothiocyanate dextran], in Brain, Microvessels, Endothelial Cells, Cell Line, Transformed (PMID 32413421)
- Nanotubes, Carbon results in decreased fatty acid oxidation, in Lung, Mitochondria (PMID 32976959)
- [Dibutyl Phthalate co-treated with Nanotubes, Carbon] results in decreased glucose homeostasis, in Blood, Liver (PMID 38285958)
- Nanotubes, Carbon affects glutathione metabolic process, in Pulmonary Alveoli, Macrophages (PMID 32976959)
- Nanotubes, Carbon affects glutathione metabolic process, in Islets of Langerhans (PMID 29658312)
- [Nanotubes, Carbon affects glutathione metabolic process] which results in decreased abundance of Glutathione, in Islets of Langerhans (PMID 29658312)
- [Nanotubes, Carbon affects glutathione metabolic process] which results in increased abundance of Glutathione, in Pulmonary Alveoli, Macrophages (PMID 32976959)
- naringin inhibits the reaction [[Nanotubes, Carbon affects glutathione metabolic process] which results in decreased abundance of Glutathione], in Islets of Langerhans (PMID 29658312)
- Nanotubes, Carbon results in decreased glutathione peroxidase activity, in Islets of Langerhans (PMID 29658312)
- naringin inhibits the reaction [Nanotubes, Carbon results in decreased glutathione peroxidase activity], in Islets of Langerhans (PMID 29658312)
- CSF1 protein promotes the reaction [[Doxorubicin co-treated with Nanotubes, Carbon] results in increased host-mediated regulation of intestinal microbiota composition], in Feces (PMID 32068018)
- [Doxorubicin co-treated with Nanotubes, Carbon] results in increased host-mediated regulation of intestinal microbiota composition, in Feces (PMID 32068018)
- [[Doxorubicin co-treated with Nanotubes, Carbon] results in increased host-mediated regulation of intestinal microbiota composition] which results in increased expression of CXCL9 mRNA, in Colon, Macrophages (PMID 32068018)
- [[Doxorubicin co-treated with Nanotubes, Carbon] results in increased host-mediated regulation of intestinal microbiota composition] which results in increased expression of IL1B mRNA, in Colon, Macrophages (PMID 32068018)
- [[Doxorubicin co-treated with Nanotubes, Carbon] results in increased host-mediated regulation of intestinal microbiota composition] which results in increased expression of IL1B protein, in Colon, Macrophages (PMID 32068018)
- [[Doxorubicin co-treated with Nanotubes, Carbon] results in increased host-mediated regulation of intestinal microbiota composition] which results in increased expression of NOS2 mRNA, in Colon, Macrophages (PMID 32068018)
- [[Doxorubicin co-treated with Nanotubes, Carbon] results in increased host-mediated regulation of intestinal microbiota composition] which results in increased expression of TNF mRNA, in Colon, Macrophages (PMID 32068018)
- [[Doxorubicin co-treated with Nanotubes, Carbon] results in increased host-mediated regulation of intestinal microbiota composition] which results in increased expression of TNF protein, in Colon, Macrophages (PMID 32068018)
- IL1B protein promotes the reaction [[Doxorubicin co-treated with Nanotubes, Carbon] results in increased host-mediated regulation of intestinal microbiota composition], in Feces (PMID 32068018)
- TNF protein promotes the reaction [[Doxorubicin co-treated with Nanotubes, Carbon] results in increased host-mediated regulation of intestinal microbiota composition], in Feces (PMID 32068018)
- Nanotubes, Carbon results in increased hydrogen peroxide biosynthetic process, in Macrophages, Cell Line (PMID 24664304)
- Nanotubes, Carbon results in increased inflammatory response, in Pleural Cavity (PMID 29112861)
- Nanotubes, Carbon results in increased inflammatory response, in Lung (PMID 32976959)
- Nanotubes, Carbon affects leukotriene metabolic process, in Macrophages, Cell Line, Tumor (PMID 39688681)
- [Nanotubes, Carbon affects leukotriene metabolic process] which results in increased secretion of Leukotriene B4, in Macrophages, Cell Line, Tumor (PMID 39688681)
- Nanotubes, Carbon affects lipid catabolic process, in Islets of Langerhans (PMID 29658312)
- [Nanotubes, Carbon affects lipid catabolic process] which results in increased abundance of Malondialdehyde, in Islets of Langerhans (PMID 29658312)
- naringin inhibits the reaction [[Nanotubes, Carbon affects lipid catabolic process] which results in increased abundance of Malondialdehyde], in Islets of Langerhans (PMID 29658312)
- Nanotubes, Carbon results in increased lipid oxidation, in Plasma (PMID 27725195)
- Nanotubes, Carbon results in increased lipid oxidation, in Liver (PMID 20737426)
- [Nanotubes, Carbon results in increased lipid oxidation] which results in increased abundance of Lipid Peroxides, in Liver (PMID 20737426)
- [Nanotubes, Carbon results in increased lipid oxidation] which results in increased abundance of Malondialdehyde, in Plasma (PMID 27725195)
- Nanotubes, Carbon results in increased lymphocyte chemotaxis, in Lung, Lymphocytes (PMID 26839332)
- [Nanotubes, Carbon co-treated with Ovalbumin] results in increased lymphocyte migration, in Lung (PMID 25807359)
- STAT1 protein affects the reaction [[Nanotubes, Carbon co-treated with Ovalbumin] results in increased lymphocyte migration], in Lung (PMID 25807359)
- [Doxorubicin co-treated with Nanotubes, Carbon] results in increased macrophage activation involved in immune response, in Colon, Macrophages (PMID 32068018)
- IL1B protein promotes the reaction [[Doxorubicin co-treated with Nanotubes, Carbon] results in increased macrophage activation involved in immune response], in Macrophages (PMID 32068018)
- Nanotubes, Carbon promotes the reaction [Doxorubicin results in increased macrophage activation involved in immune response], in Lung, Macrophages (PMID 32068018)
- Nanotubes, Carbon results in increased macrophage activation involved in immune response, in Lung, Macrophages (PMID 32068018)
- TNF protein promotes the reaction [[Doxorubicin co-treated with Nanotubes, Carbon] results in increased macrophage activation involved in immune response], in Macrophages (PMID 32068018)
- [Vancomycin co-treated with Neomycin co-treated with Cilastatin, Imipenem Drug Combination] inhibits the reaction [Nanotubes, Carbon promotes the reaction [Doxorubicin results in increased macrophage activation involved in immune response]], in Macrophages (PMID 32068018)
- [Dibutyl Phthalate co-treated with Nanotubes, Carbon] results in increased monocyte proliferation, in Blood (PMID 38285958)
- Nanotubes, Carbon results in increased negative regulation of eating behavior (PMID 32068018)
- [Nanotubes, Carbon co-treated with Dibutyl Phthalate] results in increased negative regulation of glutathione biosynthetic process, in Ovary (PMID 37505531)
- acetovanillone inhibits the reaction [Nanotubes, Carbon results in increased negative regulation of leukocyte adhesion to vascular endothelial cell], in Lung, Venules, Leukocytes (PMID 29788500)
- CD47 gene mutant form inhibits the reaction [Nanotubes, Carbon results in increased negative regulation of leukocyte adhesion to vascular endothelial cell], in Lung, Venules, Leukocytes (PMID 29788500)
- Nanotubes, Carbon results in increased negative regulation of leukocyte adhesion to vascular endothelial cell, in Lung, Venules, Leukocytes (PMID 29788500)
- Nanotubes, Carbon results in increased negative regulation of multicellular organism growth, in Body Regions (PMID 32068018)
- [Nanotubes, Carbon co-treated with Dibutyl Phthalate] results in increased negative regulation of ovarian follicle development, in Ovary, Ovarian Follicle (PMID 37505531)
- [Dibutyl Phthalate co-treated with Nanotubes, Carbon] results in decreased neutrophil homeostasis, in Blood (PMID 38285958)
- Nanotubes, Carbon results in increased neutrophil migration, in Lung (PMID 25807359)
- Nanotubes, Carbon results in increased nitric oxide biosynthetic process, in Macrophages, Cell Line (PMID 24929217)
- [Nanotubes, Carbon co-treated with Dibutyl Phthalate] results in increased ovarian follicle atresia, in Ovary, Ovarian Follicle (PMID 37505531)
- Nanotubes, Carbon results in increased positive regulation of actin cytoskeleton reorganization, in RAW 264.7 Cells (PMID 31504961)
- Nanotubes, Carbon results in increased positive regulation of acute inflammatory response, in Lung, Macrophages, Alveolar (PMID 25216247)
- [Nanotubes, Carbon results in increased positive regulation of acute inflammatory response] which results in increased positive regulation of eosinophil extravasation, in Pleural Cavity, Eosinophils (PMID 34086969)
- [Nanotubes, Carbon results in increased positive regulation of acute inflammatory response] which results in increased positive regulation of macrophage migration, in Pleural Cavity, Macrophages (PMID 34086969)
- [Nanotubes, Carbon results in increased positive regulation of acute inflammatory response] which results in increased positive regulation of neutrophil extravasation, in Pleural Cavity, Neutrophils (PMID 34086969)
- [PTGS2 gene mutant form results in increased susceptibility to Nanotubes, Carbon] which results in increased positive regulation of acute inflammatory response to antigenic stimulus, in Lung (PMID 23642096)
- [[[PTGS2 gene mutant form results in increased susceptibility to Nanotubes, Carbon] which results in increased positive regulation of acute inflammatory response to antigenic stimulus] which results in increased positive regulation of cytokine production involved in inflammatory response] which results in increased expression of CXCL10 mRNA, in Lung (PMID 23642096)
- [[[PTGS2 gene mutant form results in increased susceptibility to Nanotubes, Carbon] which results in increased positive regulation of acute inflammatory response to antigenic stimulus] which results in increased positive regulation of cytokine production involved in inflammatory response] which results in increased expression of IL13 mRNA, in Lung (PMID 23642096)
- [[[PTGS2 gene mutant form results in increased susceptibility to Nanotubes, Carbon] which results in increased positive regulation of acute inflammatory response to antigenic stimulus] which results in increased positive regulation of cytokine production involved in inflammatory response] which results in increased expression of IL17A mRNA, in Lung (PMID 23642096)
- [[[PTGS2 gene mutant form results in increased susceptibility to Nanotubes, Carbon] which results in increased positive regulation of acute inflammatory response to antigenic stimulus] which results in increased positive regulation of cytokine production involved in inflammatory response] which results in increased expression of IL5 mRNA, in Lung (PMID 23642096)
- [[[PTGS2 gene mutant form results in increased susceptibility to Nanotubes, Carbon] which results in increased positive regulation of acute inflammatory response to antigenic stimulus] which results in increased positive regulation of cytokine production involved in inflammatory response] which results in increased secretion of IL13 protein, in Lung (PMID 23642096)
- [[[PTGS2 gene mutant form results in increased susceptibility to Nanotubes, Carbon] which results in increased positive regulation of acute inflammatory response to antigenic stimulus] which results in increased positive regulation of cytokine production involved in inflammatory response] which results in increased secretion of IL5 protein, in Lung (PMID 23642096)
- CSF1 protein promotes the reaction [Nanotubes, Carbon promotes the reaction [Doxorubicin results in increased positive regulation of apoptotic process]], in Myocytes, Cardiac (PMID 32068018)
- [Doxorubicin co-treated with Nanotubes, Carbon] results in increased positive regulation of apoptotic process, in Myocytes, Cardiac (PMID 32068018)
- IL1B protein promotes the reaction [[Doxorubicin co-treated with Nanotubes, Carbon] results in increased positive regulation of apoptotic process], in Myocytes, Cardiac (PMID 32068018)
- Nanotubes, Carbon promotes the reaction [Doxorubicin results in increased positive regulation of apoptotic process], in Myocytes, Cardiac (PMID 32068018)
- TNF protein promotes the reaction [[Doxorubicin co-treated with Nanotubes, Carbon] results in increased positive regulation of apoptotic process], in Myocytes, Cardiac (PMID 32068018)
- [Vancomycin co-treated with Neomycin co-treated with Cilastatin, Imipenem Drug Combination] inhibits the reaction [Nanotubes, Carbon promotes the reaction [Doxorubicin results in increased positive regulation of apoptotic process]], in Myocytes, Cardiac (PMID 32068018)
- Dexamethasone promotes the reaction [Nanotubes, Carbon results in increased positive regulation of cell death], in Osteocytes, Cell Line, Transformed (PMID 19760634)
- Etoposide promotes the reaction [Nanotubes, Carbon results in increased positive regulation of cell death], in Osteocytes, Cell Line, Transformed (PMID 19760634)
- Nanotubes, Carbon promotes the reaction [Dexamethasone results in increased positive regulation of cell death], in Osteocytes, Cell Line, Transformed (PMID 19760634)
- Nanotubes, Carbon promotes the reaction [Etoposide results in increased positive regulation of cell death], in Osteocytes, Cell Line, Transformed (PMID 19760634)
- Nanotubes, Carbon results in increased positive regulation of cell death, in Osteocytes, Cell Line, Transformed (PMID 19760634)
- HMGB1 protein affects the reaction [Nanotubes, Carbon results in increased positive regulation of cell migration], in RAW 264.7 Cells, A549 Cells (PMID 31504961)
- Nanotubes, Carbon results in increased positive regulation of cell migration, in RAW 264.7 Cells, A549 Cells (PMID 31504961)
- Nanotubes, Carbon promotes the reaction [Doxorubicin results in increased positive regulation of collagen biosynthetic process], in Myocardium (PMID 32068018)
- Nanotubes, Carbon results in increased positive regulation of eosinophil extravasation, in Lung (PMID 27725195)
- Nanotubes, Carbon results in increased positive regulation of epithelial cell proliferation, in Pulmonary Alveoli, Epithelium (PMID 26839332)
- [Aluminum Oxide co-treated with Nanotubes, Carbon] results in increased positive regulation of interleukin-1 beta production, in Lung (PMID 25216247)
- Aluminum Oxide inhibits the reaction [Nanotubes, Carbon results in increased positive regulation of interleukin-1 beta production], in Lung (PMID 25216247)
- Nanotubes, Carbon results in increased positive regulation of interleukin-1 beta production, in Lung (PMID 25216247)
- [Aluminum Oxide co-treated with Nanotubes, Carbon] results in increased positive regulation of interleukin-6 production, in Lung (PMID 25216247)
- Nanotubes, Carbon results in increased positive regulation of interleukin-6 production, in Lung (PMID 25216247)
- [Dibutyl Phthalate co-treated with Nanotubes, Carbon] results in increased positive regulation of leukocyte proliferation, in Blood (PMID 38285958)
- Nanotubes, Carbon promotes the reaction [Doxorubicin results in increased positive regulation of leukocyte proliferation], in Blood (PMID 32068018)
- [Dibutyl Phthalate co-treated with Nanotubes, Carbon] results in increased positive regulation of lipid catabolic process, in Liver (PMID 38285958)
- [Nanotubes, Carbon co-treated with Dibutyl Phthalate] results in increased positive regulation of lipid catabolic process, in Ovary (PMID 37505531)
- Nanotubes, Carbon results in increased positive regulation of lymphocyte chemotaxis, in Lung, Lymphocytes (PMID 32771490)
- Nanotubes, Carbon promotes the reaction [Doxorubicin results in increased positive regulation of lymphocyte differentiation], in Blood (PMID 32068018)
- Nanotubes, Carbon results in increased positive regulation of lymphocyte migration, in Lung (PMID 27725195)
- [Dibutyl Phthalate co-treated with Nanotubes, Carbon] results in increased positive regulation of lymphocyte proliferation, in Blood (PMID 38285958)
- Nanotubes, Carbon results in increased positive regulation of macrophage chemotaxis, in Lung, Macrophages, Alveolar (PMID 26839332)
- Nanotubes, Carbon results in increased positive regulation of macrophage chemotaxis, in Lung (PMID 28433707)
- Nanotubes, Carbon results in increased positive regulation of macrophage derived foam cell differentiation, in Lung (PMID 28433707)
- HMGB1 protein affects the reaction [Nanotubes, Carbon results in increased positive regulation of macrophage migration], in RAW 264.7 Cells (PMID 31504961)
- Nanotubes, Carbon results in increased positive regulation of macrophage migration, in RAW 264.7 Cells (PMID 31504961)
- Nanotubes, Carbon results in increased positive regulation of monocyte extravasation, in Lung, Monocytes (PMID 32771490)
- [Dibutyl Phthalate co-treated with Nanotubes, Carbon] results in increased positive regulation of necrotic cell death, in Liver (PMID 38285958)
- Nanotubes, Carbon promotes the reaction [Doxorubicin results in increased positive regulation of neutrophil differentiation], in Blood (PMID 32068018)
- Nanotubes, Carbon results in increased positive regulation of neutrophil extravasation, in Lung, Neutrophils (PMID 26839332, 32771490)
- Nanotubes, Carbon results in increased positive regulation of neutrophil extravasation, in Lung (PMID 28433707)
- [Dibutyl Phthalate co-treated with Nanotubes, Carbon] results in increased positive regulation of reactive oxygen species biosynthetic process, in Liver (PMID 38285958)
- Nanotubes, Carbon results in increased positive regulation of reactive oxygen species biosynthetic process, in Liver (PMID 20737426)
- [Nanotubes, Carbon results in increased positive regulation of reactive oxygen species biosynthetic process] which results in increased abundance of Reactive Oxygen Species, in Pleural Cavity (PMID 34086969)
- Nanotubes, Carbon results in increased positive regulation of tissue remodeling, in Bronchi (PMID 31265265)
- Nanotubes, Carbon results in increased positive regulation of tumor necrosis factor production, in Lung (PMID 25216247)
- Nanotubes, Carbon results in increased positive regulation of viral life cycle, in Lung (PMID 32771490)
- [Nanotubes, Carbon co-treated with Antigens, Dermatophagoides] results in increased production of molecular mediator involved in inflammatory response, in Lung (PMID 37580758)
- Nanotubes, Carbon affects prostaglandin metabolic process, in Macrophages, Cell Line, Tumor (PMID 39688681)
- [Nanotubes, Carbon affects prostaglandin metabolic process] which results in increased secretion of Dinoprostone, in Macrophages, Cell Line, Tumor (PMID 39688681)
- SPI1 protein affects the reaction [[Nanotubes, Carbon affects prostaglandin metabolic process] which results in increased secretion of Dinoprostone], in Macrophages, Cell Line, Tumor (PMID 39688681)
- [Dibutyl Phthalate co-treated with Nanotubes, Carbon] results in decreased pyruvate biosynthetic process, in Blood, Liver (PMID 38285958)
- acetovanillone inhibits the reaction [Nanotubes, Carbon results in increased reactive oxygen species biosynthetic process], in Cardiovascular System, Coronary Vessels (PMID 30081225)
- Nanotubes, Carbon results in increased reactive oxygen species biosynthetic process, in Cardiovascular System, Coronary Vessels (PMID 30081225)
- Nanotubes, Carbon affects reactive oxygen species metabolic process, in Islets of Langerhans (PMID 29658312)
- [Nanotubes, Carbon affects reactive oxygen species metabolic process] which results in increased abundance of Reactive Oxygen Species, in Islets of Langerhans (PMID 29658312)
- Nanotubes, Carbon results in increased reactive oxygen species metabolic process, in Macrophages, Cell Line (PMID 24929217)
- naringin inhibits the reaction [[Nanotubes, Carbon affects reactive oxygen species metabolic process] which results in increased abundance of Reactive Oxygen Species], in Islets of Langerhans (PMID 29658312)
- Nanotubes, Carbon affects regulation of defense response to virus by host, in Lung (PMID 32771490)
- [Nanotubes, Carbon affects regulation of defense response to virus by host] results in increased expression of and results in increased secretion of [IL12A protein binds to IL12B protein], in Lung (PMID 32771490)
- [Nanotubes, Carbon affects regulation of defense response to virus by host] which results in increased expression of and results in increased secretion of CCL2 protein, in Lung (PMID 32771490)
- [Nanotubes, Carbon affects regulation of defense response to virus by host] which results in increased expression of and results in increased secretion of CCL3 protein, in Lung (PMID 32771490)
- [Nanotubes, Carbon affects regulation of defense response to virus by host] which results in increased expression of and results in increased secretion of CCL4 protein, in Lung (PMID 32771490)
- [Nanotubes, Carbon affects regulation of defense response to virus by host] which results in increased expression of and results in increased secretion of CCL5 protein, in Lung (PMID 32771490)
- [Nanotubes, Carbon affects regulation of defense response to virus by host] which results in increased expression of and results in increased secretion of CXCL10 protein, in Lung (PMID 32771490)
- [Nanotubes, Carbon affects regulation of defense response to virus by host] which results in increased expression of and results in increased secretion of IL4 protein, in Lung (PMID 32771490)
- [Nanotubes, Carbon affects regulation of defense response to virus by host] which results in increased expression of and results in increased secretion of TNF protein, in Lung (PMID 32771490)
- Nanotubes, Carbon analog affects regulation of defense response to virus by host, in Lung (PMID 32771490)
- [Nanotubes, Carbon analog affects regulation of defense response to virus by host] which results in decreased expression of IFIH1 mRNA, in Lung (PMID 32771490)
- [Nanotubes, Carbon analog affects regulation of defense response to virus by host] which results in decreased expression of IFIT2 mRNA, in Lung (PMID 32771490)
- [Nanotubes, Carbon analog affects regulation of defense response to virus by host] which results in decreased expression of RIGI mRNA, in Lung (PMID 32771490)
- [Nanotubes, Carbon analog affects regulation of defense response to virus by host] which results in decreased expression of TLR3 mRNA, in Lung (PMID 32771490)
- [Nanotubes, Carbon analog affects regulation of defense response to virus by host] which results in increased expression of and results in increased secretion of CCL3 protein, in Lung (PMID 32771490)
- [Nanotubes, Carbon analog affects regulation of defense response to virus by host] which results in increased expression of and results in increased secretion of CCL4 protein, in Lung (PMID 32771490)
- [Nanotubes, Carbon analog affects regulation of defense response to virus by host] which results in increased expression of and results in increased secretion of CCL5 protein, in Lung (PMID 32771490)
- [Nanotubes, Carbon analog affects regulation of defense response to virus by host] which results in increased expression of and results in increased secretion of CSF2 protein, in Lung (PMID 32771490)
- [Nanotubes, Carbon analog affects regulation of defense response to virus by host] which results in increased expression of and results in increased secretion of CXCL1 protein, in Lung (PMID 32771490)
- [Nanotubes, Carbon analog affects regulation of defense response to virus by host] which results in increased expression of and results in increased secretion of CXCL2 protein, in Lung (PMID 32771490)
- [Nanotubes, Carbon analog affects regulation of defense response to virus by host] which results in increased expression of and results in increased secretion of IL1B protein, in Lung (PMID 32771490)
- [Nanotubes, Carbon analog affects regulation of defense response to virus by host] which results in increased expression of and results in increased secretion of TNF protein, in Lung (PMID 32771490)
- Nanotubes, Carbon affects regulation of mitochondrial membrane potential, in Lung, Mitochondrial Membranes (PMID 32976959)
- Nanotubes, Carbon affects regulation of mitochondrial membrane potential, in Islets of Langerhans, Mitochondria (PMID 29658312)
- naringin inhibits the reaction [Nanotubes, Carbon affects regulation of mitochondrial membrane potential], in Islets of Langerhans, Mitochondria (PMID 29658312)
- Nanotubes, Carbon affects regulation of neuronal synaptic plasticity, in Cerebral Cortex, Corpus Striatum, Thalamus, Neurons (PMID 33892499)
- Nanotubes, Carbon results in increased response to doxorubicin, in Heart (PMID 32068018)
- [Nanotubes, Carbon co-treated with Dibutyl Phthalate] affects spermatogenesis, in Testis, Spermatozoa (PMID 37505531)
- Nanotubes, Carbon results in increased superoxide anion generation, in Cardiovascular System, Coronary Vessels (PMID 30081225)
- Dibutyl Phthalate promotes the reaction [Nanotubes, Carbon results in decreased superoxide dismutase activity], in Spleen (PMID 34864091)
- Nanotubes, Carbon promotes the reaction [Dibutyl Phthalate results in decreased superoxide dismutase activity], in Spleen (PMID 34864091)
- Nanotubes, Carbon results in decreased superoxide dismutase activity, in Islets of Langerhans (PMID 29658312)
- Nanotubes, Carbon results in decreased superoxide dismutase activity, in Spleen (PMID 34864091)
- naringin inhibits the reaction [Nanotubes, Carbon results in decreased superoxide dismutase activity], in Islets of Langerhans (PMID 29658312)
- [Nanotubes, Carbon co-treated with Ovalbumin] results in increased tissue remodeling, in Lung, Mucous Membrane (PMID 25807359)
- STAT1 protein affects the reaction [[Nanotubes, Carbon co-treated with Ovalbumin] results in increased tissue remodeling], in Lung, Mucous Membrane (PMID 25807359)
- [Dibutyl Phthalate co-treated with Nanotubes, Carbon] results in decreased triglyceride homeostasis, in Blood, Liver (PMID 38285958)
- Nanotubes, Carbon results in increased type II pneumocyte differentiation, in Pulmonary Alveoli, Alveolar Epithelial Cells (PMID 26839332)
- Nanotubes, Carbon analog results in decreased vacuole organization, in Liver (PMID 25620056)
- Nanotubes, Carbon results in decreased vacuole organization, in Liver (PMID 25620056)
- CD47 gene mutant form inhibits the reaction [Nanotubes, Carbon results in decreased vasodilation], in Lung (PMID 29788500)
